MNXR171912: reaction in the MetaNetX namespace

Reaction: NH4(+) (MNXM729302) + (6Z)-octadecenoate (MNXM732329) = (6Z)-octadecenamide (MNXM748320) + H2O (WATER)
Mass and charge balanced.
Compounds:
- NH4(+) (MNXM729302; chebi:28938), H4N, charge 1, SMILES [H][N+]([H])([H])[H]
- (6Z)-octadecenoate (MNXM732329; chebi:32375), C18H33O2, charge -1, SMILES CCCCCCCCCCC/C=C\CCCCC(=O)[O-]
- (6Z)-octadecenamide (MNXM748320; chebi:146168), C18H35NO, charge 0, SMILES CCCCCCCCCCC/C=C\CCCCC(N)=O
- H2O (WATER; mnx:WATER), H2O, charge 0, SMILES [H]O[H]

The same reaction in each source database:
- Rhea 63008: (6Z)-octadecenamide + H2O = (6Z)-octadecenoate + NH4(+)
